Thermodynamics of the reactions of retinyl-palmitate esterase (EC 3.1.1.21), NIST TECRDB

retinyl palmitate(aq) + H2O(l) = retinol(aq) + palmitate(aq)
  O'Connor C.J.; Butler P.A.G.; Yaghi B.M.; J. Mol. Catal.; 60 255 (1990). Method: spectrophotometry. Buffer: Tris (0.1 mol dm-3).
  - K' 0.0028, T 310.15 K, pH 7.5, rating C